Pathway figure: Regulation of Akt Activation by the PI 3-K pathway
Paper: Achieving Specificity in Akt Signaling in Cancer. Alex Toker. Adv Biol Regul. ;52(1):78-87. PMC3614006, Fig. 1

Caption: Regulation of Akt Activation by the PI 3-K pathway. The figure shows the major upstream regulators of Akt. Receptor tyrosine kinases such as the PDGF receptor stimulate recruitment of PI 3-K to the membrane where it interconverts PI45P2 into PIP3. This stimulates recruitment of inactive Akt to the cell surface, concomitant with recruitment of PDK-1. PDK-1 and TORC2 phosphorylate Akt at T308 and S473, respectively, and lock the enzyme in the catalytically-competent conformation. Akt can relocalize to intracellular locations and phosphorylate a large number of substrates, which harbor the consensus motif RxRxxs/t. The pathway is terminated by two critical negative regulators, both of which are tumor suppressors in cancer. PTEN dephosphorylates PIP3 back into PI45P2 and PHLPP dephosphorylates Akt at S473.
